MAN2B1 (mannosidase, alpha, class 2B, member 1)
Signalling relations curated in SPIKE. Organism: Homo sapiens.

Interacts with: ZACN [PMID 12482659]